RPL21P125 (Homo sapiens): relations recorded in Comparative Toxicogenomics Database

RPL21P125 is affected by chloropicrin [PMID 26352163].